Type: protein
Organism: Homo sapiens

Targets:
1. [this protein] up-regulates the activity of INSR by cleavage. PMID 25527501
2. [this protein] up-regulates the activity of VWF by cleavage. PMID 8218226

Regulator: PCSK6
Identifier: P29122
Protein name: Proprotein convertase subtilisin/kexin type 6